3-O-(beta-D-glucopyranosyl)-2alpha-hydroxyisomotiol + 2 reduced [NADPH--hemoprotein reductase] + 2 O2 = 2-deacetylfuscoatroside + 2 oxidized [NADPH--hemoprotein reductase] + 2 H2O + 3 H(+)
Rhea reaction RHEA:82751

Left side:
- 3-O-(beta-D-glucopyranosyl)-2alpha-hydroxyisomotiol [3-O-(β-D-glucopyranosyl)-2α-hydroxyisomotiol]: CHEBI:232475; formula C36H60O7, charge 0; SMILES CC(C)[C@H]1CC[C@@H]2[C@]1(C)CC[C@]1(C)C3=C(CC[C@@]21C)[C@@]1(C)C[C@@H](O)[C@H](O[C@@H]2O[C@H](CO)[C@@H](O)[C@H](O)[C@H]2O)C(C)(C)[C@@H]1CC3
- 2 x reduced [NADPH--hemoprotein reductase]: GENERIC:11964; reactive part FMNH2 (CHEBI:57618)
- 2 x O2 [dioxygen]: CHEBI:15379; formula O2, charge 0; SMILES O=O
Right side:
- 2-deacetylfuscoatroside: CHEBI:232479; formula C36H59O9, charge -1; SMILES CC(C)[C@@H](C)[C@@]1(C)CC[C@]2(C)C3=C(CC[C@@]2(C)[C@@H]1C(=O)[O-])[C@@]1(C)C[C@@H](O)[C@H](O[C@@H]2O[C@H](CO)[C@@H](O)[C@H](O)[C@H]2O)C(C)(C)[C@@H]1CC3
- 2 x oxidized [NADPH--hemoprotein reductase]: GENERIC:11965; reactive part FMN (CHEBI:58210)
- 2 x H2O [water]: CHEBI:15377; formula H2O, charge 0; SMILES O
- 3 x H(+) [hydron]: CHEBI:15378; formula H, charge 1; SMILES [H+]
Reaction SMILES (left to right): [H][C@@]12CC[C@H](C(C)C)[C@@]1(C)CC[C@]1(C)C3=C(CC[C@@]21C)[C@@]1(C)C[C@@H](O)[C@H](O[C@@H]2O[C@H](CO)[C@@H](O)[C@H](O)[C@H]2O)C(C)(C)[C@]1([H])CC3.CC1=C(C)C=C2C(=C1)NC1=C(NC(=O)NC1=O)N2C[C@H](O)[C@H](O)[C@H](O)COP(=O)([O-])[O-].CC1=C(C)C=C2C(=C1)NC1=C(NC(=O)NC1=O)N2C[C@H](O)[C@H](O)[C@H](O)COP(=O)([O-])[O-].O=O.O=O>>[H][C@@]12CCC3=C(CC[C@@]4(C)[C@H](C(=O)[O-])[C@@](C)([C@H](C)C(C)C)CC[C@]34C)[C@@]1(C)C[C@@H](O)[C@H](O[C@@H]1O[C@H](CO)[C@@H](O)[C@H](O)[C@H]1O)C2(C)C.CC1=C(C)C=C2C(=C1)/N=C1/C(=O)[N-]C(=O)N=C1N2C[C@H](O)[C@H](O)[C@H](O)COP(=O)([O-])[O-].CC1=C(C)C=C2C(=C1)/N=C1/C(=O)[N-]C(=O)N=C1N2C[C@H](O)[C@H](O)[C@H](O)COP(=O)([O-])[O-].[H]O[H].[H]O[H].[H+].[H+].[H+]
Status: approved, chemically balanced.

Enzymes curated in Swiss-Prot (1 proteins, 1 organisms):
- Humicola fuscoatra (Tomato root rot fungus): fsoE, Cytochrome P450 monooxygenase fsoE (P9WEG9; physiological direction left-to-right; experimental; PMID:38654452)

Literature: PMID:38654452
